SLC9A3R1 (NHERF family PDZ scaffold protein 1)
Canis lupus familiaris, PhosphoSitePlus regulatory sites

Protein type: Adaptor/scaffold; Motility/polarity/chemotaxis
UniProt: E2RGF3

Modified sites with a known effect (2):
- S348 phosphorylation: ERAHQKRsSKRAPQM | domain EBP50_C | function: molecular association, regulation; intracellular localization; enzymatic activity, inhibited | protein binding: Ezrin (disrupted); ARHGEF7 (disrupted) | note: Rac1 activity inhibited | PMID 22301917
- S349 phosphorylation: RAHQKRSsKRAPQMD | domain EBP50_C | function: molecular association, regulation; intracellular localization; enzymatic activity, inhibited | protein binding: Ezrin (disrupted); ARHGEF7 (disrupted) | note: Rac1 activity inhibited | PMID 22301917
